Phospholipid metabolism in Pectobacterium atrosepticum (strain SCRI 1043 / ATCC BAA-672) (Erwinia carotovora subsp. atroseptica)

Class: Lipid metabolism

Member: Phosphate acyltransferase, gene plsX (ECA1794), UniProt Q6D691, EC 2.3.1.274
  a fatty acyl-[ACP] + phosphate = an acyl phosphate + holo-[ACP] [RHEA:42292]
  Location: Cytoplasm
  Evidence for the pathway: by sequence model
Member: Glycerol-3-phosphate acyltransferase, gene plsY (ECA3591), UniProt Q6D157, EC 2.3.1.275
  an acyl phosphate + sn-glycerol 3-phosphate = a 1-acyl-sn-glycero-3-phosphate + phosphate [RHEA:34075]
  Location: Cell inner membrane; Multi-pass membrane protein
  Function: Catalyzes the transfer of an acyl group from acyl-phosphate (acyl-PO(4)) to glycerol-3-phosphate (G3P) to form lysophosphatidic acid (LPA). This enzyme utilizes acyl-phosphate as fatty acyl donor, but not acyl-CoA or acyl-ACP.
  Evidence for the pathway: by sequence model
